EC 4.3.2.5, peptidylamidoglycolate lyase (SABIO-RK enzyme)
Other names: peptidylamidoglycolate peptidyl-amide-lyase (glyoxylate-forming); alpha-hydroxyglycine amidating dealkylase; peptidyl-alpha-hydroxyglycine alpha-amidating lyase; HGAD; PGL; PAL; peptidylamidoglycolate peptidylamide-lyase
Class: Lyases > Carbon-nitrogen lyases > Amidine-lyases

Reactions measured:
- Peptidylamidoglycolate <-> Glyoxylate + Peptidyl amide
- alpha-N-Acetyl-tyrosyl-valyl-alpha-hydroxylglycine <-> Glyoxylate + alpha-N-Acetyl-tyrosyl-valinamide
- alpha-N-Acetyl-Tyr-Val-alpha-hydroxyglycine <-> Glyoxylate + alpha-N-Acetyl-Tyr-Val-amide